# nitrate reductase (quinone)
EC 1.7.5.1
Class: Oxidoreductases > Acting on other nitrogenous compounds as donors > With a quinone or similar compound as acceptor
Systematic name: nitrite:quinone oxidoreductase
Also called: nitrate reductase A; nitrate reductase Z; quinol/nitrate oxidoreductase; quinol-nitrate oxidoreductase; quinol:nitrate oxidoreductase; NarA; NarZ; NarGHI; dissimilatory nitrate reductase

Reaction
* nitrate + a quinol = nitrite + a quinone + H2O

Reactions in KEGG
* Nitrate + Hydroquinone <=> Nitrite + Quinone + H2O (R09497)

Substrates
* nitrate; quinol

Products
* nitrite; quinone; H2O

Pathways
* Nitrogen metabolism (map00910)
* Metabolic pathways (map01100)
* Microbial metabolism in diverse environments (map01120)
* Nitrogen cycle (map01310)

Comment
* A membrane-bound enzyme which supports anaerobic respiration on nitrate under anaerobic conditions and in the presence of nitrate. Contains the bicyclic form of the molybdo-bis(molybdopterin guanine dinucleotide) cofactor, iron-sulfur clusters and heme b. Escherichia coli expresses two forms NarA and NarZ, both being comprised of three subunits.

Orthologs
* nitrate reductase / nitrite oxidoreductase, alpha subunit (narG, narZ, K00370): E. coli narG, narZ
* nitrate reductase / nitrite oxidoreductase, beta subunit (narH, narY, K00371): E. coli narH, narY
* nitrate reductase gamma subunit (narI, narV, K00374): E. coli narI, narV

History
* EC 1.7.5.1 created 2010

References
* Enoch HG and Lester RL. The role of a novel cytochrome b-containing nitrate reductase and quinone in the  in vitro reconstruction of formate-nitrate reductase activity of E. coli. Biochem Biophys Res Commun 61:1234-41 (1974) PMID:4616697
* Bertero MG et al. Insights into the respiratory electron transfer pathway from the structure of nitrate reductase A. Nat Struct Biol 10:681-7 (2003) PMID:12910261
* Lanciano P et al. High-stability semiquinone intermediate in nitrate reductase A (NarGHI) from Escherichia coli is located in a quinol oxidation site close to heme bD. Biochemistry 46:5323-9 (2007) PMID:17439244
* Bertero MG et al. Structural and biochemical characterization of a quinol binding site of Escherichia coli nitrate reductase A. J Biol Chem 280:14836-43 (2005) PMID:15615728
* Bonnefoy V and Demoss JA. Nitrate reductases in Escherichia coli. Antonie Van Leeuwenhoek 66:47-56 (1994) PMID:7747940
* Guigliarelli B et al. EPR and redox characterization of iron-sulfur centers in nitrate reductases A and Z from Escherichia coli. Evidence for a high-potential and a low-potential class  and their relevance in the electron-transfer mechanism. Eur J Biochem 207:61-8 (1992) PMID:1321049
* Iobbi-Nivol C et al. Purification and further characterization of the second nitrate reductase of Escherichia coli K12. Eur J Biochem 188:679-87 (1990) PMID:2139607
